Regulon: PdhR regulon
Organism: Tolumonas auensis DSM 9187
Source: RegPrecise 3
Regulator type: Transcription factor
Regulation mode: repressor
Size: 4 genes in 1 operons
Method: comparative genomics reconstruction; positions are relative to the first gene's start codon
Biological process: Pyruvate metabolism
Effector: Pyruvate
Regulator family: GntR/Others
Regulator locus tag: Tola_2577
Regulog: PdhR - Psychromonadaceae/Aeromonadales

Regulated operons:
- pdhR-aceE-aceF-lpdA. Site: ATTGGTAATACCAAG at -29 (score 5.9). Genes: pdhR (Tola_2577): Transcriptional repressor for pyruvate dehydrogenase complex; aceE (Tola_2576): Pyruvate dehydrogenase E1 component (EC 1.2.4.1); aceF (Tola_2575): Dihydrolipoamide acetyltransferase component of pyruvate dehydrogenase complex (EC 2.3.1.12); lpdA (Tola_2574): Dihydrolipoamide dehydrogenase (EC 1.8.1.4) / Dihydrolipoamide dehydrogenase of pyruvate dehydrogenase complex (EC 1.8.1.4).
